CBX8: innate immunity interactions
Curated in InnateDB. Organism: Homo sapiens.

BMI1 interacts with CBX8 (physical association). anti bait coimmunoprecipitation, PMID 17332741; affinity chromatography technology, PMID 19636380; affinity chromatography technology, PMID 20601937; anti bait coimmunoprecipitation, PMID 20543829; affinity chromatography technology, PMID 22325352; affinity chromatography technology, PMID 21282530; coimmunoprecipitation, epithelial cell, prostate gland, PMID 24457600; affinity chromatography technology, PMID 24457600
EED interacts with CBX8 (physical association). anti bait coimmunoprecipitation, epithelial cell, prostate gland, PMID 24457600; affinity chromatography technology, PMID 24457600
RNF2 interacts with CBX8 (physical association). affinity chromatography technology, PMID 22325352; affinity chromatography technology, PMID 21282530; anti bait coimmunoprecipitation, epithelial cell, prostate gland, PMID 24457600; affinity chromatography technology, PMID 24457600
SUZ12 interacts with CBX8 (physical association). anti bait coimmunoprecipitation, epithelial cell, prostate gland, PMID 24457600; affinity chromatography technology, PMID 24457600